Pathway figure: Non-immune mechanisms of muscle damage and weakness
Paper: Idiopathic inflammatory myopathies: pathogenic mechanisms of muscle weakness. Sree Rayavarapu, et al. Skelet Muscle. 2013;3:13-13. PMC3681571, F3

Caption: Non-immune mechanisms of muscle damage and weakness. MHC class I overexpression on myofibers make muscle susceptible for CD8 T-cell mediated cytotoxicity as well as susceptible to endoplasmic reticulum stress-induced cell death. MHC class I accumulation in endoplasmic reticulum induces stress responses (unfolded protein response and endoplasmic reticulum overload response (EOR)) [,-]. Induction of EOR activates downstream NF-kB pathway leading to pro-inflammatory cytokine production and reduction in new muscle formation by inhibiting MyoD. It also induces cell death mechanisms via the activation of caspases 12, 3 and 7 as well as calpain pathways (Step A) []. Innate cytokines, mitochondrial energy-related metabolic pathways, and purine nucleotide pathways are interconnected in myositis muscle. For instance, IL-1 reduces the production of nitric oxide (NO) and causes mitochondrial dysfunction by affecting NADH reductase and succinate CoQ [-]. Likewise, unknown cytokines reduce expression of rate-limiting enzymes of the purine nucleotide cycle and of AMPD1 in skeletal muscle. This acquired deficiency of APMD1 causes muscle weakness and fatigue in myositis (Step B) []. Activation of TRAIL forms autophagosomes and induces autophagy (Step C) []. TLR signaling leads to inflammasome activation, IL-1 secretion and pyroapoptosis in the affected muscle. There are active interactions between autophagy, ER stress, and inflammasome and purine nucleotide pathways. Even though all these pathways are interconnected, we have represented them as linear pathways in this illustration for easier understanding. Thus, several non-immune and metabolic pathways directly and indirectly contribute to muscle weakness and damage in myositis.
